A biosynthetic gene cluster
Organism: Dellaglioa algida CMTALT10 (NCBI taxon 105612)
Biosynthetic class: ribosomal, RiPP (RiPP type Glycocin; Modifications localized to "core" region shown above, native "core" sequence is unknown but predicted to be "SCGCAEMKRARSYIAKHC" based on the presence of a Gly-Gly motif.; precursor peptide LALCM10_130008, core DASAGSSCSWYKAMLPGYVAACTVALSRGGSCGCAEMKRARSYIAKHC)
Locus: OBKY01000005.1, positions 8489-13300. Evidence linking the locus to the compound: Heterologous expression [doi:10.1038/s41467-022-33890-w]
Annotation: completeness complete, quality medium, entry pending.

Genes, in cluster order
- LALCM10_130008 (SOB49554.1): precursor
- LALCM10_130009 (SOB49557.1): Glycosyl transferase. predicted role: biosynthetic, additional; domains Glycos_transf_2
- LALCM10_130010 (SOB49559.1): transporter. predicted role: transport; domains Peptidase_C39
- LALCM10_130011 (SOB49561.1): thioredoxin
- LALCM10_130012 (SOB49563.1): DUF6568

References: doi:10.1038/s41467-022-33890-w

This cluster makes Glk-3 (MIBiG BGC0002901).

Compounds
- Glk-3: C231H369N65O79S7, 5541.5045 Da; class Glycopeptide; moieties Glycosylations (two N-acetylhexosamine moieties and one hexose); structure evidence: Mass spectrometry [doi:10.1038/s41467-022-33890-w]